Data on one enzyme class from the literature (BRENDA) (part 1 of 2)

Natural substrates and products:
- CYP24A1 also catalyzes the 23-hydroxylase pathway that degrades calcidiol and calcitriol; Homo sapiens [Mugg 2015]
- calcidiol, the precursor to calcitriol, is also a substrate of CYP24A1 and is metabolized through similar pathways; Homo sapiens [Tieu 2014]
- isolation and identification of 3-epi-calcitroic acid as the final inactive metabolite of 3-epi-1alpha,25-dihydroxyvitamin D3 produced by rat CYP24A1. Metabolite determination, overview; Rattus norvegicus [Rhieu 2013]
- no activity with 1alpha-hydroxyvitamin D3; Homo sapiens [Kaufmann 2011]
- the precursor to calcitriol, calcidiol, is also a substrate of CYP24A1 and is metabolized through similar pathways; Rattus norvegicus [Tieu 2014]
- 1alpha,25-dihydroxyvitamin D3 + NADPH + H+ + O2 -> 1alpha,24,25-trihydroxyvitamin D3 + NADP+ + H2O; Homo sapiens [Luo 2013]
- 1alpha,25-dihydroxyvitamin D3 + NADPH + H+ + O2 -> 1alpha,24R,25-trihydroxyvitamin D3 + NADP+ + H2O; Rattus norvegicus [Jones 2012]
- 1alpha,25-dihydroxyvitamin D3 + NADPH + H+ + O2 -> calcitroic acid + NADP+ + ?; Homo sapiens [Kaufmann 2011]
- 23-oxo-24,25,26,27-tetranor-1alpha-hydroxyvitamin D3 + 2 reduced adrenodoxin + 2 H+ + O2 -> calcitroic acid + 2 oxidized adrenodoxin + H2O; Homo sapiens, Rattus norvegicus [Tieu 2014]
- 24,25,26,27-tetranor-1alpha,23-dihydroxyvitamin D3 + 2 reduced adrenodoxin + 2 H+ + O2 -> 23-oxo-24,25,26,27-tetranor-1alpha-hydroxyvitamin D3 + 2 oxidized adrenodoxin + H2O; Homo sapiens, Rattus norvegicus [Tieu 2014]
- 24-oxo-1alpha,23,25-trihydroxyvitamin D3 + 2 reduced adrenodoxin + 2 H+ + O2 -> 24,25,26,27-tetranor-1alpha,23-dihydroxyvitamin D3 + 2 oxidized adrenodoxin + H2O; Homo sapiens, Rattus norvegicus [Tieu 2014]
- 24-oxo-1alpha,25-dihydroxyvitamin D3 + 2 reduced adrenodoxin + 2 H+ + O2 -> 24-oxo-1alpha,23,25-trihydroxyvitamin D3 + 2 oxidized adrenodoxin + H2O; Homo sapiens, Rattus norvegicus [Tieu 2014]
- 25-hydroxyvitamin D3 + NADPH + H+ + O2 -> 1alpha,25-dihydroxyvitamin D3-26,23-lactone + NADP+ + H2O; Rattus norvegicus [Jones 2012]
- 25-hydroxyvitamin D3 + NADPH + H+ + O2 -> 24,25-dihydroxyvitamin D3 + NADP+ + H2O; Homo sapiens [Kaufmann 2011, Luo 2013]
- 3-epi-1alpha,23,25-trihydroxy-24-oxo-vitamin D3 + 2 reduced adrenodoxin + 2 H+ + O2 -> 3-epi-1alpha,23-dihydroxy-24,25,26,27-tetranor-vitamin D3 + 2 oxidized adrenodoxin + H2O; Rattus norvegicus [Rhieu 2013]
- 3-epi-1alpha,23,25-trihydroxyvitamin D3 + 2 reduced adrenodoxin + 2 H+ + O2 -> 3-epi-1alpha,23,26-trihydroxyvitamin D3 + 2 oxidized adrenodoxin + H2O; Rattus norvegicus [Rhieu 2013]
- 3-epi-1alpha,23,25-trihydroxyvitamin D3 + 2 reduced adrenodoxin + 2 H+ + O2 -> 3-epi-1alpha,25-dihydroxy-23-oxovitamin D3 + 2 oxidized adrenodoxin + H2O; Rattus norvegicus [Rhieu 2013]
- 3-epi-1alpha,23-dihydroxy-24,25,26,27-tetranor-vitamin D3 + 2 reduced adrenodoxin + 2 H+ + O2 -> 3-epicalcitroic acid + 2 oxidized adrenodoxin + H2O; Rattus norvegicus [Rhieu 2013]
- 3-epi-1alpha,24,25-trihydroxyvitamin D3 + 2 reduced adrenodoxin + 2 H+ + O2 -> 3-epi-1alpha,25-dihydroxy-24-oxo-vitamin D3 + 2 oxidized adrenodoxin + H2O; Rattus norvegicus [Rhieu 2013]
- 3-epi-1alpha,25-dihydroxy-24-oxo-vitamin D3 + 2 reduced adrenodoxin + 2 H+ + O2 -> 3-epi-1alpha,23,25-trihydroxy-24-oxo-vitamin D3 + 2 oxidized adrenodoxin + H2O; Rattus norvegicus [Rhieu 2013]
- 3-epi-1alpha,25-dihydroxyvitamin D3 + 2 reduced adrenodoxin + 2 H+ + O2 -> 3-epi-1alpha,23,25-trihydroxyvitamin D3 + 2 oxidized adrenodoxin + H2O; Rattus norvegicus [Rhieu 2013]
- 3-epi-1alpha,25-dihydroxyvitamin D3 + 2 reduced adrenodoxin + 2 H+ + O2 -> 3-epi-1alpha,24,25-trihydroxyvitamin D3 + 2 oxidized adrenodoxin + H2O; Rattus norvegicus [Rhieu 2013]
- 3-epi-1alpha,25-dihydroxyvitamin D3 + 2 reduced adrenodoxin + 2 H+ + O2 -> 3-epi-25,26,27-trinor-23-ene-1alpha-hydroxyvitamin D3 + 2 oxidized adrenodoxin + H2O; Rattus norvegicus [Rhieu 2013]
- 3-epi-25,26,27-trinor-23-ene-1alpha-hydroxyvitamin D3 + 2 reduced adrenodoxin + 2 H+ + O2 -> 3-epi-25,26,27-trinor-23,24-epoxide-1alpha-hydroxyvitamin D3 + 2 oxidized adrenodoxin + H2O; Rattus norvegicus [Rhieu 2013]
- calcidiol + 2 reduced adrenodoxin + 2 H+ + O2 -> secalciferol + 2 oxidized adrenodoxin + H2O; Homo sapiens [Tieu 2014, Mugg 2015]
- calcidiol + NADPH + H+ + O2 -> secalciferol + NADP+ + H2O; Homo sapiens [Urbschat 2013]
- calcitetrol + 2 reduced adrenodoxin + 2 H+ + O2 -> 24-oxo-1alpha,25-dihydroxyvitamin D3 + 2 oxidized adrenodoxin + H2O; Homo sapiens, Rattus norvegicus [Tieu 2014, Mugg 2015]
- calcitriol + 2 reduced adrenodoxin + 2 H+ + O2 -> calcitetrol + 2 oxidized adrenodoxin + H2O; Homo sapiens, Rattus norvegicus [Tieu 2014, Mugg 2015, Hartfield 2013]

Substrates and products:
- 25-hydroxyvitamin D3-24-hydroxylase (CYP24A1) is a bifunctional enzyme capable of the 24-hydroxylation of 1alpha,25-dihydroxyvitamin D3, leading to the excretory form, calcitroic acid (calcitetrol), and 23-hydroxylation, culminating in 1alpha,25-dihydroxyvitamin D3-26,23-lactone; Homo sapiens [Prosser 2007]
- detailed analysis of the reversible complex between recombinant truncated enzyme DELT51CYP24A1 and recombinant truncated DELTA108adrenodoxin, kinetics, overview. Adrenodoxin binding enhances the stability of the enzyme-substrate complex, despite lowering the ligand binding affinity of the free enzyme for calcitriol over 9fold; Rattus norvegicus [Hartfield 2013]
- enzyme activity measurements with reconstituted enzyme in phospholipid vesicles; Homo sapiens [Tieu 2014]
- human CYP24A1 catalyzes both C-23 and C-24 oxidation pathways of 1alpha,25-dihydroxyvitamin D3; Homo sapiens [Hamamoto 2006]
- to mediate catalysis, mitochondrial P450 enzymes, including CYP27B1 and CYP24A1, must receive electrons fromreduced nicotinamide adenine dinucleotide phosphate via ferredoxin reductase and ferredoxin. The mammalian two-hybrid assay system consisting of the retinoid-X receptor and vitamin D receptor in JEG-3 cells is used as a simple, sensitive, quantitative assay of enzyme activity; Homo sapiens [Mugg 2015]
- 1alpha,23,25-trihydroxyvitamin D3 + NADPH + H+ + O2 -> 1alpha,25-dihydroxyvitamin D3-26,23-lactone + NADP+ + H2O; Mus musculus, Homo sapiens [Prosser 2004]
- 1alpha,24(R)-dihydroxyvitamin D3 + NADPH + H+ + O2 -> ? (i.e. tacalcitol, hydroxylation occurs at C-25); Homo sapiens, Rattus norvegicus [Astecker 2004]
- 1alpha,24R,25-trihydroxyvitamin D3 + NADPH + O2 -> calcitroic acid + NADP+ + ?; Mus musculus, Homo sapiens [Prosser 2004]
- 1alpha,25-dihydroxy-3-epi-vitamin D3 + NADPH + H+ + O2 -> ?; Homo sapiens [Kusudo 2004]
- 1alpha,25-dihydroxy-3-epivitamin-D3 + NADPH + H+ + O2 -> ?; Rattus norvegicus [Kusudo 2004]
- 1alpha,25-dihydroxyvitamin D3 + NADPH + H+ + O2 -> 1alpha,23,25-trihydroxyvitamin D3 + 25,26,27-trinor-23-ene-1alpha-hydroxyvitamin D3 + NADP+ + H2O (after hydrogen abstraction of the C-23 position of 1alpha,25-dihydroxyvitamin D3, part of the substrate-radical intermediate is converted into 25,26,27-trinor-23-ene-1alpha-hydroxyvitamin D3, while a major part of them is converted into 1alpha,23,25-trihydroxyvitamin D3); Homo sapiens [Sawada 2004]
- 1alpha,25-dihydroxyvitamin D3 + NADPH + H+ + O2 -> 1alpha,23,25-trihydroxyvitamin D3 + NADP+ + H2O; Mus musculus, Homo sapiens [Prosser 2004]
- 1alpha,25-dihydroxyvitamin D3 + NADPH + H+ + O2 -> 1alpha,23S,25,26-tetrahydroxyvitamin D3 + 1alpha,23S,25-trihydroxyvitamin D3 + 25,26,27-trinor-23-ene-1alpha-hydroxyvitamin D3 + NADP+ + H2O (the C-23 oxidation pathway); Homo sapiens [Hamamoto 2006]
- 1alpha,25-dihydroxyvitamin D3 + NADPH + H+ + O2 -> 1alpha,23S,25,26-tetrahydroxyvitamin D3 + 1alpha,23S,25-trihydroxyvitamin D3 + 25,26,27-trinor-23-ene-1alpha-hydroxyvitamin D3 + NADP+ + H2O (the C-23 oxidation pathway, which is almost not shown by rat CYP24A1); Rattus norvegicus [Hamamoto 2006]
- 1alpha,25-dihydroxyvitamin D3 + NADPH + H+ + O2 -> 1alpha,24(R)-dihydroxyvitamin D3 + NADP+ + H2O (1alpha,25-dihydroxyvitamin D3 is calcitriol); Homo sapiens, Rattus norvegicus [Astecker 2004]
- 1alpha,25-dihydroxyvitamin D3 + NADPH + H+ + O2 -> 1alpha,24R,25-trihydroxyvitamin D3 + NADP+ + H2O; Homo sapiens, Rattus norvegicus, Mus musculus [Kusudo 2004, Zhu 2010, Akeno 1997, Danan 1982, Patel 1994, Prosser 2004]
- 1alpha,25-dihydroxyvitamin D3 + NADPH + H+ + O2 -> 1alpha,24R,25-trihydroxyvitamin D3 + NADP+ + H2O (C24-hydroxylation, the preferred pathway of human CYP24A1); Homo sapiens [Prosser 2007]
- 1alpha,25-dihydroxyvitamin D3 + NADPH + H+ + O2 -> 1alpha,25-dihydroxyvitamin D3-26,23-lactone + NADP+ + H2O (C23-hydroxylation); Homo sapiens [Prosser 2007]
- 1alpha,25-dihydroxyvitamin D3 + NADPH + H+ + O2 -> 24-oxo-1,23,25-trihydroxyvitamin D3 + 24,25,26,27-tetranor-1,23-dihydroxyvitamin D3 + 1alpha,24R,25-trihydroxyvitamin D3 + 24-oxo-1,25-dihydroxyvitamin D3 + NADP+ + H2O (the C-24 oxidation pathway); Homo sapiens, Rattus norvegicus [Hamamoto 2006]
- 1alpha,25-dihydroxyvitamin D3 + NADPH + H+ + O2 -> calcitroic acid + NADP+ + ?; Rattus norvegicus [Sakaki 2005]
- 1alpha-hydroxyvitamin D2 + NADPH + H+ + O2 -> 1alpha,24-dihydroxyvitamin D2 + 1alpha,25-dihydroxyvitamin D2 + 26-carboxy-1alpha,24-dihydroxyvitamin D2 + NADP+ + H2O; Mus musculus, Homo sapiens [Masuda 2006]
- 1beta,25-dihydroxy-3-epi-vitamin D3 + NADPH + H+ + O2 -> ?; Homo sapiens [Kusudo 2004]
- 1beta,25-dihydroxy-3-epivitamin-D3 + NADPH + H+ + O2 -> ?; Rattus norvegicus [Kusudo 2004]
- 1beta,25-dihydroxyvitamin D3 + NADPH + H+ + O2 -> ? + NADP+ + H2O; Homo sapiens, Rattus norvegicus [Kusudo 2004]
- 2-methylene-19-nor-(20R)-1,25-dihydroxyvitamin D3 + NADPH + H+ + O2 -> ? + NADP+ + H2O; Homo sapiens [Zhu 2010]
- 2-methylene-19-nor-(20S)-1,25-dihydroxyvitamin D3 + NADPH + H+ + O2 -> ? + NADP+ + H2O; Homo sapiens [Zhu 2010]
- 25-hydroxyvitamin D3 + NADPH + H+ + O2 -> 1alpha,25-dihydroxyvitamin D3-26,23-lactone + NADP+ + H2O (C-23 hydroxylation); Homo sapiens [Sakaki 2005]
- 25-hydroxyvitamin D3 + NADPH + H+ + O2 -> 24,25,26,27-tetranor-23-hydroxyvitamin-D3 + NADP+ + H2O; Homo sapiens [Beckman 1996]
- 25-hydroxyvitamin D3 + NADPH + H+ + O2 -> 24-oxo-25-hydroxyvitamin D3 + 23(S),25-dihydroxyvitamin D3 + 24(R),25-dihydroxyvitamin D3 + 24-oxo-23(S),25-dihydoxyvitamin D3 + NADP+ + H2O; Homo sapiens [Beckman 1996]
- 25-hydroxyvitamin D3 + NADPH + H+ + O2 -> 24R,25-dihydroxyvitamin D3 + NADP+ + H2O; Homo sapiens, Rattus norvegicus, Mus musculus [Astecker 2004, Kusudo 2004, Zhu 2010, Akeno 1997, Danan 1982, Patel 1994, Prosser 2004]
- 25-hydroxyvitamin D3 + NADPH + H+ + O2 -> 24R,25-dihydroxyvitamin D3 + NADP+ + H2O (C-24 hydroxylation); Homo sapiens [Sakaki 2005]
- 25-hydroxyvitamin D3 + NADPH + H+ + O2 -> 25,26,27-trinor-23-ene-vitamin D3 + NADP+ + H2O (product: the metabolite 25,26,27-trinor-23-ene-vitamin D3 is closely related with the C-23 hydroxylation pathway); Homo sapiens [Sawada 2004]
- 25-hydroxyvitamin D3 + NADPH + H+ + O2 -> secalciferol + NADP+ + H2O; Mus musculus [Tenenhouse 1987]
- calcidiol + NADPH + H+ + O2 -> secalciferol + NADP+ + H2O; Homo sapiens, Mus musculus [Beckman 1996, Prosser 2004]
- calcitriol + 2 reduced adrenodoxin + 2 H+ + O2 -> calcitetrol + 2 oxidized adrenodoxin + H2O; Homo sapiens [Ferla 2014a]
- calcitriol + 2 reduced adrenodoxin + 2 H+ + O2 -> calcitetrol + 2 oxidized adrenodoxin + H2O (recombinant truncated DELTA108 adrenodoxin from Bos taurus is used); Rattus norvegicus [Hartfield 2013]
- calcitriol + NADPH + H+ + O2 -> calcitetrol + NADP+ + H2O; Rattus norvegicus, Mus musculus, Homo sapiens [Patel 1994, Prosser 2004]
- calcitriol + NADPH + H+ + O2 -> calcitetrol + NADP+ + H2O (the h-P450cc24 activity is approximately 10fold higher for calcitriol than for calcidiol); Homo sapiens [Beckman 1996]

Cofactors:
- adrenodoxin; Homo sapiens, Rattus norvegicus [Tieu 2014, Rhieu 2013, Mugg 2015, Hartfield 2013]
- heme; Homo sapiens, Rattus norvegicus [Sawada 2004, Rhieu 2013, Mugg 2015, Hartfield 2013]
- heme (CYP24A1 has a heme content of 77-85%); Homo sapiens [Zhu 2010]
- heme (CYP24A1 is a membrane-bound hemoprotein); Homo sapiens, Rattus norvegicus [Tieu 2014]
- NADPH; Homo sapiens, Rattus norvegicus, Mus musculus [Astecker 2004, Kusudo 2004, Sawada 2004, Zhu 2010, Masuda 2006, Tenenhouse 1987, Akeno 1997, Sakaki 2005, Danan 1982, Patel 1994, Hamamoto 2006, Prosser 2007, Prosser 2004, Kaufmann 2011, Urbschat 2013, Jones 2012, Luo 2013, Ferla 2014a, Tieu 2014, Mugg 2015, Hartfield 2013]
- NADPH (required for activity of the recombinant enzyme); Homo sapiens [Beckman 1996]

Metals and ions:
- Ca2+ (24-hydroxylase activity is 20fold greater in Hyp mice relative to normal treated with calcium. In Hyp mice, treatment with calcium plus 1alpha,25-dihydroxyvitamin D3 results in a greater increase in 24-hydroxylase than treatment with either agent alone); Mus musculus [Tenenhouse 1987]

Activators (+):
- 1alpha,25-dihydroxyvitamin D3 (renal 24-hydroxylase is significantly stimulated by 1alpha,25-dihydroxyvitamin D3 treatment in both normal and Hyp mice. In normal mice, 1alpha,25-dihydroxyvitamin D3 treatment is more effective than calcium in turning on 24-hydroxylase activity. In Hyp mice, treatment with calcium plus 1alpha,25-dihydroxyvitamin D3 results in a greater increase in 24-hydroxylase than treatment with either agent alone. 24-hydroxylase is 3fold, and 8fold greater in Hyp mice relative to normal treated with 1alpha,25-dihydroxyvitamin D3, and calcium plus 1alpha,25-dihydroxyvitamin D3, respectively); Mus musculus [Tenenhouse 1987]
- adrenodoxin (required for activity of the recombinant enzyme); Homo sapiens [Beckman 1996]
- adrenodoxin reductase (required for activity of the recombinant enzyme); Homo sapiens [Beckman 1996]
- calcitriol (calcitriol increases its own degradation in renal failure by increasing the enzymatic activity of 24-hydroxylase); Rattus norvegicus [Patel 1994]

Inhibitors (-):
- detergent inhibition properties of the purified enzyme-adrenodoxin cofactor complex bound to calcitriol, overview; Rattus norvegicus [Hartfield 2013]
- synthesis of a series of imidazole styrylindoles and sulfonyl styrylindoles derivatives and evaluation of binding affinity and inhibitory activity against recombinant MBP-tagged CYP24A1, the imidazole styrylindoles act as potent inhibitors with activity greater or comparable with the standard ketoconazole. Docking studies of the inhibitors in the CYP24A1 enzyme active site, molecular modelling, overview. Complete occupation of the vitamin D access tunnel is essential to inhibitory activity, allowing exposure to multiple hydrophobic binding interactions and optimal conformation for the interaction of the imidazole nitrogen lone pair and the active site heme; Homo sapiens [Ferla 2014a]
- synthesis of imidazole styrylbenzamide, tert-butyl styrylimidazole, and tert-butyl styrylsulfonate derivatives and evaluation of binding affinity and inhibitory activity against CYP24A1. Imidazole styrylbenzamides are potent inhibitors of CYP24A1, having selectivity with respect to CYP27B1 comparable with or greater than that of the standard ketoconazole. The compounds reach the active site through the vitamin D access tunnel and are exposed to multiple hydrophobic residues. The imidazole styrylbenzamides are optimally positioned to allow interaction of the imidazole with the heme, and, in the case of the methoxy derivatives, a hydrogen bond between the 3-methoxy group and Gln82 stabilizes the molecule in a favorable active conformation. Docking study, overview; Homo sapiens [Ferla 2014b]
- (1R,3S,5Z,7E,14x)-17-[(2R)-1-(1H-imidazol-1-yl)propan-2-yl]-2-methylidene-9,10-secoestra-5,7-diene-1,3-diol (potent and selective CYP24A1 inhibitor); Homo sapiens [Zhu 2010]
- (1R,3S,5Z,7E,14x)-17-[(2S)-7-cyclopropylheptan-2-yl]-2-methylidene-9,10-secoestra-5,7-diene-1,3-diol (potent and selective CYP24A1 inhibitor); Homo sapiens [Zhu 2010]
- (2R)-2-[(4E,7aR)-4-[(2Z)-2-[(5R)-5-hydroxy-2-methylidenecyclohexylidene]ethylidene]-7a-methyloctahydro-1H-inden-1-yl]propyl bromoacetate; Homo sapiens [Zhu 2010]
- (3R,5Z,7E,14x,17x,20S)-3-hydroxy-9,10-secochola-5,7,10-trien-24-yl 4-methylbenzenesulfonate; Homo sapiens [Zhu 2010]
- (E)-3-(4-styryl-1H-indol-1-yl)propyl benzenesulfinate; Homo sapiens [Ferla 2014a]
- 1-[3-(1H-imidazol-1-yl)propyl]-4-(3,5-dimethoxystyryl)-1H-indole; Homo sapiens [Ferla 2014a]
- 1-[3-(1H-imidazol-1-yl)propyl]-4-styryl-1H-indole; Homo sapiens [Ferla 2014a]
- 1-[3-(1H-imidazol-1-yl)propyl]-5-styryl-1H-indole; Homo sapiens [Ferla 2014a]
- 1-[4-(1H-imidazol-1-yl)butyl]-4-(3,5-dimethoxystyryl)-1H-indole; Homo sapiens [Ferla 2014a]
- 1-[4-(1H-imidazol-1-yl)butyl]-4-styryl-1H-indole; Homo sapiens [Ferla 2014a]
- 1-[4-(1H-imidazol-1-yl)butyl]-5-styryl-1H-indole; Homo sapiens [Ferla 2014a]
- 2-(4-hydroxybenzyl)-6-methoxy-3,4-dihydro-2H-naphthalen-1-one; Homo sapiens [Luo 2013]
- 24-carboxyl-25-hydroxyvitamin D3; Homo sapiens [Zhu 2010]
- 24-difluoro-1,25-dihydroxyvitamin D3; Homo sapiens [Zhu 2010]
- 4-methyl-N-[3-(4-styryl-indol-1-yl)propyl]benzenesulfonamide; Homo sapiens [Ferla 2014a]
- 4-methyl-N-[4-(4-styryl-indol-1-yl)butyl]benzenesulfonamide; Homo sapiens [Ferla 2014a]
- 5-cyclohexylpentyl beta-D-maltoside; Rattus norvegicus [Hartfield 2013]
- 6-cyclohexylhexyl beta-D-maltoside; Rattus norvegicus [Hartfield 2013]
- 7-cyclohexylheptyl beta-D-maltoside; Rattus norvegicus [Hartfield 2013]
- CHAPS (inhibits ligand binding to the CYP24A1:adrenodoxin complex at concentrations well below their reported critical micelle concentration (CMC) values); Rattus norvegicus [Hartfield 2013]
- CTA018; Homo sapiens [Luo 2013]
- CTA091; Homo sapiens [Luo 2013]
- Facade-EM; Rattus norvegicus [Hartfield 2013]
- Fos-choline-14; Rattus norvegicus [Hartfield 2013]
- ketoconazole; Homo sapiens [Luo 2013, Ferla 2014a]
- ketoconazole (nonspecific CYP24A1 inhibitor); Homo sapiens [Zhu 2010]
- liarozole; Homo sapiens [Luo 2013]
- liarozole (nonspecific CYP24A1 inhibitor); Homo sapiens [Zhu 2010]
- Metyrapone (complete inhibition at 5 mM); Rattus norvegicus [Danan 1982]
- N-(3-(4-[2-(3,5-dimethoxy-phenyl)-vinyl]-indol-1yl)-propyl)-4-methyl-benzenesulfonamide; Homo sapiens [Ferla 2014a]
- N-(4-(4-[2-(3,5-dimethoxy-phenyl)-vinyl]-indol-1yl)-butyl)-4-methyl-benzenesulfonamide; Homo sapiens [Ferla 2014a]
- N-[2-(1H-imidazol-1-yl)-2-phenylethyl]-4-[(E)-2-phenylethenyl]benzamide; Homo sapiens [Ferla 2014a]
- n-dodecyl beta-D-maltoside; Rattus norvegicus [Hartfield 2013]
- nonyl-beta-D-glucoside; Rattus norvegicus [Hartfield 2013]
- octa ethylene glycol monododecyl ether; Rattus norvegicus [Hartfield 2013]
- SKF 525 A (75% inhibition at 0.3 mM); Rattus norvegicus [Danan 1982]
- toluene-4-sulfonic acid 3-(4-[2-(3,5-dimethoxy-phenyl)-vinyl]-indol-1-yl)-propyl ester; Homo sapiens [Ferla 2014a]
- toluene-4-sulfonic acid 3-(4-styryl-indol-1-yl)-propyl ester; Homo sapiens [Ferla 2014a]
- VID400 (i.e. (R)-N-(2-(1H-imidazol-1-yl)-2-phenylethyl)-4-chlorobiphenyl-4-carboxamide, exhibits strong and selective CYP24A1 inhibitory activity); Homo sapiens [Luo 2013]
- vitamin D sulfonate; Homo sapiens [Ferla 2014a]

Ki:
- 0.000014 mM for 1-[4-(1H-imidazol-1-yl)butyl]-4-(3,5-dimethoxystyryl)-1H-indole (pH 7.5, 37°C); Homo sapiens [Ferla 2014a]
- 0.000014 mM for 1-[4-(1H-imidazol-1-yl)butyl]-4-styryl-1H-indole (pH 7.5, 37°C); Homo sapiens [Ferla 2014a]
- 0.000026 mM for 1-[3-(1H-imidazol-1-yl)propyl]-4-styryl-1H-indole (pH 7.5, 37°C); Homo sapiens [Ferla 2014a]
- 0.000031 mM for 1-[3-(1H-imidazol-1-yl)propyl]-4-(3,5-dimethoxystyryl)-1H-indole (pH 7.5, 37°C); Homo sapiens [Ferla 2014a]
- 0.000035 mM for ketoconazole (pH 7.5, 37°C); Homo sapiens [Ferla 2014a]
- 0.000037 mM for 1-[3-(1H-imidazol-1-yl)propyl]-5-styryl-1H-indole (pH 7.5, 37°C); Homo sapiens [Ferla 2014a]
- 0.000037 mM for 1-[4-(1H-imidazol-1-yl)butyl]-5-styryl-1H-indole (pH 7.5, 37°C); Homo sapiens [Ferla 2014a]
- 0.000039 mM for vitamin D sulfonate (pH 7.5, 37°C); Homo sapiens [Ferla 2014a]
- 0.00023 mM for 4-methyl-N-[4-(4-styryl-indol-1-yl)butyl]benzenesulfonamide (pH 7.5, 37°C); Homo sapiens [Ferla 2014a]
- 0.00034 mM for 4-methyl-N-[3-(4-styryl-indol-1-yl)propyl]benzenesulfonamide (pH 7.5, 37°C); Homo sapiens [Ferla 2014a]
- 0.00054 mM for (E)-3-(4-styryl-1H-indol-1-yl)propyl benzenesulfinate (pH 7.5, 37°C); Homo sapiens [Ferla 2014a]
- 0.00064 mM for toluene-4-sulfonic acid 3-(4-styryl-indol-1-yl)-propyl ester (pH 7.5, 37°C); Homo sapiens [Ferla 2014a]
- 0.00073 mM for N-(3-(4-[2-(3,5-dimethoxy-phenyl)-vinyl]-indol-1yl)-propyl)-4-methyl-benzenesulfonamide (pH 7.5, 37°C); Homo sapiens [Ferla 2014a]
- 0.00074 mM for N-(4-(4-[2-(3,5-dimethoxy-phenyl)-vinyl]-indol-1yl)-butyl)-4-methyl-benzenesulfonamide (pH 7.5, 37°C); Homo sapiens [Ferla 2014a]
- 0.00119 mM for toluene-4-sulfonic acid 3-(4-[2-(3,5-dimethoxy-phenyl)-vinyl]-indol-1-yl)-propyl ester (pH 7.5, 37°C); Homo sapiens [Ferla 2014a]
- 0.29 mM for n-dodecyl beta-D-maltoside (pH and temperature not specified in the publication); Rattus norvegicus [Hartfield 2013]
- 0.29 mM for octa ethylene glycol monododecyl ether (pH and temperature not specified in the publication); Rattus norvegicus [Hartfield 2013]
- 0.37 mM for Facade-EM (pH and temperature not specified in the publication); Rattus norvegicus [Hartfield 2013]
- 0.95 mM for 7-cyclohexylheptyl beta-D-maltoside (pH and temperature not specified in the publication); Rattus norvegicus [Hartfield 2013]
- 1.05 mM for 5-cyclohexylpentyl beta-D-maltoside (pH and temperature not specified in the publication); Rattus norvegicus [Hartfield 2013]
- 1.67 mM for Fos-choline-14 (pH and temperature not specified in the publication); Rattus norvegicus [Hartfield 2013]
- 1.88 mM for 6-cyclohexylhexyl beta-D-maltoside (pH and temperature not specified in the publication); Rattus norvegicus [Hartfield 2013]
- 3.65 mM for CHAPS (pH and temperature not specified in the publication); Rattus norvegicus [Hartfield 2013]
- 6.9 mM for n-dodecyl beta-D-maltoside (pH and temperature not specified in the publication); Rattus norvegicus [Hartfield 2013]

IC50:
- 0.000015 mM for VID400 (pH and temperature not specified in the publication); Homo sapiens [Luo 2013]
- 0.00019 mM for 1-[4-(1H-imidazol-1-yl)butyl]-4-(3,5-dimethoxystyryl)-1H-indole (pH 7.5, 37°C); Homo sapiens [Ferla 2014a]
- 0.0002 mM for 1-[4-(1H-imidazol-1-yl)butyl]-4-styryl-1H-indole (pH 7.5, 37°C); Homo sapiens [Ferla 2014a]
- 0.0003 mM for N-[2-(1H-imidazol-1-yl)-2-phenylethyl]-4-[(E)-2-phenylethenyl]benzamide (pH 7.5, 37°C); Homo sapiens [Ferla 2014a]
- 0.00036 mM for 1-[3-(1H-imidazol-1-yl)propyl]-4-styryl-1H-indole (pH 7.5, 37°C); Homo sapiens [Ferla 2014a]
- 0.00044 mM for 1-[3-(1H-imidazol-1-yl)propyl]-4-(3,5-dimethoxystyryl)-1H-indole (pH 7.5, 37°C); Homo sapiens [Ferla 2014a]
- 0.00047 mM for ketoconazole (pH 7.5, 37°C); Homo sapiens [Ferla 2014a]
- 0.00052 mM for 1-[3-(1H-imidazol-1-yl)propyl]-5-styryl-1H-indole (pH 7.5, 37°C); Homo sapiens [Ferla 2014a]
- 0.00052 mM for 1-[4-(1H-imidazol-1-yl)butyl]-5-styryl-1H-indole (pH 7.5, 37°C); Homo sapiens [Ferla 2014a]
- 0.0033 mM for 4-methyl-N-[4-(4-styryl-indol-1-yl)butyl]benzenesulfonamide (pH 7.5, 37°C); Homo sapiens [Ferla 2014a]
- 0.0048 mM for 4-methyl-N-[3-(4-styryl-indol-1-yl)propyl]benzenesulfonamide (pH 7.5, 37°C); Homo sapiens [Ferla 2014a]
- 0.0076 mM for (E)-3-(4-styryl-1H-indol-1-yl)propyl benzenesulfinate (pH 7.5, 37°C); Homo sapiens [Ferla 2014a]
- 0.009 mM for toluene-4-sulfonic acid 3-(4-styryl-indol-1-yl)-propyl ester (pH 7.5, 37°C); Homo sapiens [Ferla 2014a]
- 0.0104 mM for N-(3-(4-[2-(3,5-dimethoxy-phenyl)-vinyl]-indol-1yl)-propyl)-4-methyl-benzenesulfonamide (pH 7.5, 37°C); Homo sapiens [Ferla 2014a]
- 0.0105 mM for N-(4-(4-[2-(3,5-dimethoxy-phenyl)-vinyl]-indol-1yl)-butyl)-4-methyl-benzenesulfonamide (pH 7.5, 37°C); Homo sapiens [Ferla 2014a]
- 0.0169 mM for toluene-4-sulfonic acid 3-(4-[2-(3,5-dimethoxy-phenyl)-vinyl]-indol-1-yl)-propyl ester (pH 7.5, 37°C); Homo sapiens [Ferla 2014a]

KM:
- substrate kinetics, overview; Homo sapiens [Tieu 2014]
- 0.00006 mM for 1alpha,25-dihydroxyvitamin D3 (in 0.1 mM Tris-HCl (pH 7.4), temperature not specified in the publication); Homo sapiens [Kusudo 2004]
- 0.00006 mM for 1beta,25-dihydroxyvitamin D3 (in 0.1 mM Tris-HCl (pH 7.4), temperature not specified in the publication); Homo sapiens [Kusudo 2004]
- 0.00014 mM for 1alpha,25-dihydroxyvitamin D3 (mutant enzyme I500T, in 100 mM Tris-HCl, pH 7.4, temperature not specified in the publication); Rattus norvegicus [Hamamoto 2006]
- 0.00014 mM for 2-methylene-19-nor-(20S)-1,25-dihydroxyvitamin D3 (in 20 mM Tris (pH 7.5), at 37°C); Homo sapiens [Zhu 2010]
- 0.00015 mM for 1alpha,25-dihydroxy-3-epi-vitamin D3 (in 0.1 mM Tris-HCl (pH 7.4), temperature not specified in the publication); Homo sapiens [Kusudo 2004]
- 0.00018 mM for 25-hydroxyvitamin D3 (in 0.1 mM Tris-HCl (pH 7.4), temperature not specified in the publication); Homo sapiens [Kusudo 2004]
- 0.00019 mM for 1alpha,25-dihydroxyvitamin D3 (in 20 mM Tris (pH 7.5), at 37°C); Homo sapiens [Zhu 2010]
- 0.00019 mM for 1alpha,25-dihydroxyvitamin D3 (wild type enzyme, in 100 mM Tris-HCl, pH 7.4, temperature not specified in the publication); Rattus norvegicus [Hamamoto 2006]
- 0.00022 mM for 1alpha,25-dihydroxyvitamin D3 (mutant enzyme T416S, in 100 mM Tris-HCl, pH 7.4, temperature not specified in the publication); Rattus norvegicus [Hamamoto 2006]
- 0.00024 mM for 1alpha,25-dihydroxyvitamin D3 (mutant enzyme T416A, in 100 mM Tris-HCl, pH 7.4, temperature not specified in the publication); Rattus norvegicus [Hamamoto 2006]
- 0.0003 mM for 1alpha,25-dihydroxyvitamin D3 (mutant enzyme I500L, in 100 mM Tris-HCl, pH 7.4, temperature not specified in the publication); Rattus norvegicus [Hamamoto 2006]
- 0.00033 mM for 25-hydroxyvitamin D3 (in 20 mM Tris (pH 7.5), at 37°C); Homo sapiens [Zhu 2010]
- 0.00034 mM for 2-methylene-19-nor-(20R)-1,25-dihydroxyvitamin D3 (in 20 mM Tris (pH 7.5), at 37°C); Homo sapiens [Zhu 2010]
- 0.00035 mM for 1alpha,25-dihydroxyvitamin D3 (wild type enzyme, in 100 mM Tris-HCl, pH 7.4, temperature not specified in the publication); Homo sapiens [Hamamoto 2006]
- 0.00066 mM for 1alpha,25-dihydroxyvitamin D3 (mutant enzyme T416M, in 100 mM Tris-HCl, pH 7.4, temperature not specified in the publication); Rattus norvegicus [Hamamoto 2006]
- 0.00104 mM for 1alpha,25-dihydroxyvitamin D3 (mutant enzyme T416V, in 100 mM Tris-HCl, pH 7.4, temperature not specified in the publication); Rattus norvegicus [Hamamoto 2006]
- 0.00114 mM for 1alpha,25-dihydroxyvitamin D3 (mutant enzyme I500F, in 100 mM Tris-HCl, pH 7.4, temperature not specified in the publication); Rattus norvegicus [Hamamoto 2006]
- 0.0012 mM for 1beta,25-dihydroxy-3-epi-vitamin D3 (in 0.1 mM Tris-HCl (pH 7.4), temperature not specified in the publication); Homo sapiens [Kusudo 2004]
- 0.0086 mM for calcitriol (recombinant mutant L409S enzyme, pH and temperature not specified in the publication); Homo sapiens [Mugg 2015]
- 0.009 mM for calcitriol (recombinant wild-type enzyme, pH and temperature not specified in the publication); Homo sapiens [Mugg 2015]

Enzyme: EC 1.14.15.16: vitamin D3 24-hydroxylase.
Synonyms: 1,25-(OH)2D3-24-hydroxylases, 1,25-dihydroxyvitamin D3 24-hydroxylase, 1alpha,25-dihydroxyvitamin D3 24-hydroxylase, 24-hydroxylase, 24-OHase, 24OHase, 25-hydroxyvitamin D-24-hydroxylase, 25-hydroxyvitamin D3-24-hydroxylase, 25-OH-D3-24-hydroxylase, CYP24A1, cytochrome P450 24A1, P450cc24, vitamin D 24-hydroxylase, vitamin D-24-hydroxylase
Protein:
- Homo sapiens, Rattus norvegicus, Mus musculus [Astecker 2004, Kusudo 2004, Beckman 1996, Sawada 2004, Zhu 2010, Masuda 2006, Tenenhouse 1987, Akeno 1997, Sakaki 2005, Danan 1982, Patel 1994, Hamamoto 2006, Prosser 2007, Prosser 2004, Kaufmann 2011, Urbschat 2013, Jones 2012, Luo 2013, Hoebaus 2013]
- gene CYP24A1; Rattus norvegicus [Hartfield 2013]
- CYP24A1 (Q07973) (gene CYP24A1); Homo sapiens [Ferla 2014a, Tieu 2014, Mugg 2015, Ferla 2014b]
- Cyp24a1 (Q09128) (gene CYP24A1); Rattus norvegicus [Tieu 2014, Rhieu 2013]

References:
[Astecker 2004] Astecker, N.; Bobrovnikova, E.A.; Omdahl, J.L.; Gennaro, L.; Vouros, P.; Schuster, I.; Uskokovic, M.R.; Ishizuka, S.; Wang, G.; Reddy, G.S. C-25 hydroxylation of 1alpha,24(R)-dihydroxyvitamin D3 is catalyzed by 25-hydroxyvitamin D3-24-hydroxylase (CYP24A1): metabolism studies with human keratinocytes and rat recombinant CYP24A1 (2004), Arch. Biochem. Biophys., 431, 261-270.
[Kusudo 2004] Kusudo, T.; Sakaki, T.; Abe, D.; Fujishima, T.; Kittaka, A.; Takayama, H.; Hatakeyama, S.; Ohta, M.; Inouye, K. Metabolism of A-ring diastereomers of 1alpha,25-dihydroxyvitamin D3 by CYP24A1 (2004), Biochem. Biophys. Res. Commun., 321, 774-782.
[Beckman 1996] Beckman, M.J.; Tadikonda, P.; Werner, E.; Prahl, J.; Yamada, S.; DeLuca, H.F. Human 25-hydroxyvitamin D3-24-hydroxylase, a multicatalytic enzyme (1996), Biochemistry, 35, 8465-8472.
[Sawada 2004] Sawada, N.; Kusudo, T.; Sakaki, T.; Hatakeyama, S.; Hanada, M.; Abe, D.; Kamao, M.; Okano, T.; Ohta, M.; Inouye, K. Novel metabolism of 1 alpha,25-dihydroxyvitamin D3 with C24-C25 bond cleavage catalyzed by human CYP24A1 (2004), Biochemistry, 43, 4530-4537.
[Zhu 2010] Zhu, J.; Barycki, R.; Chiellini, G.; Deluca, H.F. Screening of selective inhibitors of 1alpha,25-dihydroxyvitamin D3 24-hydroxylase using recombinant human enzyme expressed in Escherichia coli (2010), Biochemistry, 49, 10403-10411.
[Masuda 2006] Masuda, S.; Strugnell, S.A.; Knutson, J.C.; St-Arnaud, R.; Jones, G. Evidence for the activation of 1alpha-hydroxyvitamin D2 by 25-hydroxyvitamin D-24-hydroxylase: Delineation of pathways involving 1alpha,24-dihydroxyvitamin D2 and 1alpha,25-dihydroxyvitamin D2 (2006), Biochim. Biophys. Acta, 1761, 221-234.
[Tenenhouse 1987] Tenenhouse, H.S.; Jones, G. Effect of the X-linked Hyp mutation and vitamin D status on induction of renal 25-hydroxyvitamin D3-24-hydroxylase (1987), Endocrinology, 120, 609-616.
[Akeno 1997] Akeno, N.; Saikatsu, S.; Kawane, T.; Horiuchi, N. Mouse vitamin D-24-hydroxylase: molecular cloning, tissue distribution, and transcriptional regulation by 1alpha,25-dihydroxyvitamin D3 (1997), Endocrinology, 138, 2233-2240.
[Sakaki 2005] Sakaki, T.; Kagawa, N.; Yamamoto, K.; Inouye, K. Metabolism of vitamin D3 by cytochromes P450 (2005), Front. Biosci., 10, 119-134.
[Danan 1982] Danan, J.L.; Delorme, A.C.; Mathieu, H. Presence of 25-hydroxyvitamin D3 and 1,25-dihydroxyvitamin D3 24-hydroxylase in vitamin D target cells of rat yolk sac (1982), J. Biol. Chem., 257, 10715-10721.
[Patel 1994] Patel, S.R.; Ke, H.Q.; Hsu, C.H. Effect of vitamin D metabolites on calcitriol degradative enzymes in renal failure (1994), Kidney Int., 45, 509-514.
[Hamamoto 2006] Hamamoto, H.; Kusudo, T.; Urushino, N.; Masuno, H.; Yamamoto, K.; Yamada, S.; Kamakura, M.; Ohta, M.; Inouye, K.; Sakaki, T. Structure-function analysis of vitamin D 24-hydroxylase (CYP24A1) by site-directed mutagenesis: amino acid residues responsible for species-based difference of CYP24A1 between humans and rats (2006), Mol. Pharmacol., 70, 120-128.
[Prosser 2007] Prosser, D.E.; Kaufmann, M.; OLeary, B.; Byford, V.; Jones, G. Single A326G mutation converts human CYP24A1 from 25-OH-D3-24-hydroxylase into -23-hydroxylase, generating 1alpha,25-(OH)2D3-26,23-lactone (2007), Proc. Natl. Acad. Sci. USA, 104, 12673-12678.
[Prosser 2004] Prosser, D.E.; Jones, G. Enzymes involved in the activation and inactivation of vitamin D (2004), Trends Biochem. Sci., 29, 664-673.
[Kaufmann 2011] Kaufmann, M.; Prosser, D.E.; Jones, G. Bioengineering anabolic vitamin D-25-hydroxylase activity into the human vitamin D catabolic enzyme, cytochrome P450 CYP24A1, by a V391L mutation (2011), J. Biol. Chem., 286, 28729-28737.
[Urbschat 2013] Urbschat, A.; Paulus, P.; von Quernheim, Q.F.; Brueck, P.; Badenhoop, K.; Zeuzem, S.; Ramos-Lopez, E. Vitamin D hydroxylases CYP2R1, CYP27B1 and CYP24A1 in renal cell carcinoma (2013), Eur. J. Clin. Invest., 43, 1282-1290.
[Jones 2012] Jones, G.; Prosser, D.E.; Kaufmann, M. 25-Hydroxyvitamin D-24-hydroxylase (CYP24A1): its important role in the degradation of vitamin D (2012), Arch. Biochem. Biophys., 523, 9-18.
[Luo 2013] Luo, W.; Hershberger, P.A.; Trump, D.L.; Johnson, C.S. 24-Hydroxylase in cancer: impact on vitamin D-based anticancer therapeutics (2013), J. Steroid Biochem. Mol. Biol., 136, 252-257.
[Hoebaus 2013] Hoebaus, J.; Fetahu, I.S.h.; Khorchide, M.; Manhardt, T.; Kallay, E. Epigenetic regulation of the 1,25-dihydroxyvitamin D3 24-hydroxylase (CYP24A1) in colon cancer cells (2013), J. Steroid Biochem. Mol. Biol., 136, 296-299.
[Ferla 2014a] Ferla, S.; Gomaa, M.S.; Brancale, A.; Zhu, J.; Ochalek, J.T.; DeLuca, H.F.; Simons, C. Novel styryl-indoles as small molecule inhibitors of 25-hydroxyvitamin D-24-hydroxylase (CYP24A1): Synthesis and biological evaluation (2014), Eur. J. Med. Chem., 87, 39-51.
[Tieu 2014] Tieu, E.W.; Tang, E.K.; Tuckey, R.C. Kinetic analysis of human CYP24A1 metabolism of vitamin D via the C24-oxidation pathway (2014), FEBS J., 281, 3280-3296.
[Rhieu 2013] Rhieu, S.Y.; Annalora, A.J.; Wang, G.; Flarakos, C.C.; Gathungu, R.M.; Vouros, P.; Sigueeiro, R.; Mourino, A.; Schuster, I.; Palmore, G.T.; Reddy, G.S. Metabolic stability of 3-epi-1alpha,25-dihydroxyvitamin D3 over 1alpha,25-dihydroxyvitamin D3: metabolism and molecular docking studies using rat CYP24A1 (2013), J. Cell. Biochem., 114, 2293-2305.
[Mugg 2015] Mugg, A.; Legeza, B.; Tee, M.K.; Damm, I.; Long, R.K.; Miller, W.L. Quantitation of CYP24A1 enzymatic activity with a simple two-hybrid system (2015), J. Clin. Endocrinol. Metab., 100, 684-688.
[Ferla 2014b] Ferla, S.; Aboraia, A.S.; Brancale, A.; Pepper, C.J.; Zhu, J.; Ochalek, J.T.; DeLuca, H.F.; Simons, C. Small-molecule inhibitors of 25-hydroxyvitamin D-24-hydroxylase (CYP24A1): synthesis and biological evaluation (2014), J. Med. Chem., 57, 7702-7715.
[Hartfield 2013] Hartfield, K.A.; Stout, C.D.; Annalora, A.J. The novel purification and biochemical characterization of a reversible CYP24A1:adrenodoxin complex (2013), J. Steroid Biochem. Mol. Biol., 136, 47-53.